Reaction: AH2 + progesterone = A + 5beta-pregnan-3,20-dione
Not balanced or not checked.

The same reaction in each source database:
- ModelSEED: 5beta-Pregnane-3,20-dione + A = Progesterone + AH2

Names: 5beta-Pregnane-3,20-dione:(acceptor) delta4-oxidoreductase; R02215; 3-oxo-5beta-steroid 4-dehydrogenase
EC numbers: 1.3.99.6 (3-oxo-5beta-steroid 4-dehydrogenase)
Source identifiers: ModelSEED rxn06132
MetaNetX MNXR135154
